6-methyl-3-oxo-heptanoyl-ACP (cpd11550) in ModelSEED biochemistry

formula C19H33N2O9PRS, charge -1, mass 497.0

Formed in:
- Malonyl-acyl-carrierprotein- + 4-methyl-pentanoyl-ACP <=> CO2 + ACP + 6-methyl-3-oxo-heptanoyl-ACP (rxn05413, EC 2.3.1.0)
Consumed in:
- NADPH + H+ + 6-methyl-3-oxo-heptanoyl-ACP <=> NADP + 6-methyl-3-hydroxy-heptanoyl-ACP (rxn05414, EC 1.1.1.0)